Ammonium Chloride
Oryctolagus cuniculus, Comparative Toxicogenomics Database, MeSH D000643

Effects on cell and tissue processes:
- [Ammonium Chloride results in decreased endosomal lumen acidification] which results in decreased uptake of Iron, in Reticulocytes, Cells, Cultured (PMID 8735697)
- [Ammonium Chloride results in decreased endosomal lumen acidification] which results in decreased uptake of Manganese, in Reticulocytes, Cells, Cultured (PMID 8735697)
